RHEA:67544: (9Z)-tetradecenoyl-CoA + H2O = S-(9Z-tetradecenoyl)-4'-phosphopantetheine + adenosine 3',5'-bisphosphate + 2 H(+)

Participants:
- (9Z)-tetradecenoyl-CoA [(9Z)-myristoleoyl-CoA(4−)]: CHEBI:65060; formula C35H56N7O17P3S, charge -4; SMILES CCCC/C=C\CCCCCCCC(=O)SCCNC(=O)CCNC(=O)[C@H](O)C(C)(C)COP(=O)([O-])OP(=O)([O-])OC[C@H]1O[C@@H](n2cnc3c(N)ncnc32)[C@H](O)[C@@H]1OP(=O)([O-])[O-]
- H2O [water]: CHEBI:15377; formula H2O, charge 0; SMILES O
- S-(9Z-tetradecenoyl)-4'-phosphopantetheine [S-(9Z-tetradecenoyl)-4'-phosphopantetheine(2−)]: CHEBI:172389; formula C25H45N2O8PS, charge -2; SMILES CCCC/C=C\CCCCCCCC(=O)SCCNC(=O)CCNC(=O)[C@H](O)C(C)(C)COP(=O)([O-])[O-]
- adenosine 3',5'-bisphosphate [adenosine 3',5'-bismonophosphate(4−)]: CHEBI:58343; formula C10H11N5O10P2, charge -4; SMILES Nc1ncnc2c1ncn2[C@@H]1O[C@H](COP(=O)([O-])[O-])[C@@H](OP(=O)([O-])[O-])[C@H]1O
- 2 x H(+) [hydron]: CHEBI:15378; formula H, charge 1; SMILES [H+]
Reaction SMILES (left to right): CCCC/C=C\CCCCCCCC(=O)SCCNC(=O)CCNC(=O)[C@H](O)C(C)(C)COP(=O)([O-])OP(=O)([O-])OC[C@H]1O[C@@H](N2C=NC3=C2N=CN=C3N)[C@H](O)[C@@H]1OP(=O)([O-])[O-].[H]O[H]>>CCCC/C=C\CCCCCCCC(=O)SCCNC(=O)CCNC(=O)[C@H](O)C(C)(C)COP(=O)([O-])[O-].NC1=NC=NC2=C1N=CN2[C@@H]1O[C@H](COP(=O)([O-])[O-])[C@@H](OP(=O)([O-])[O-])[C@H]1O.[H+].[H+]
Status: approved, chemically balanced.
Gene Ontology function: GO:0010945 coenzyme A diphosphatase activity
Specific form of: an acyl-CoA + H2O = an acyl-4'-phosphopantetheine + adenosine 3',5'-bisphosphate + 2 H(+) (RHEA:50044)

Enzymes curated in Swiss-Prot (7 proteins, 7 organisms):
- Mus musculus (Mouse): Nudt19, Acyl-coenzyme A diphosphatase NUDT19 (P11930; physiological direction left-to-right; experimental; PMID:16185196)
- Gallus gallus (Chicken): NUDT19, Acyl-coenzyme A diphosphatase NUDT19 (Q5ZL13; physiological direction left-to-right; by similarity)
- Homo sapiens (Human): NUDT19, Acyl-coenzyme A diphosphatase NUDT19 (A8MXV4; physiological direction left-to-right; by similarity)
- Mus caroli (Ryukyu mouse) (Ricefield mouse): Nudt19, Acyl-coenzyme A diphosphatase NUDT19 (Q7M0H3; physiological direction left-to-right; by similarity)
- Mus saxicola (Elliot's brown spiny mouse) (Rock-loving mouse): Nudt19, Acyl-coenzyme A diphosphatase NUDT19 (Q7M0H4; physiological direction left-to-right; by similarity)
- Rattus norvegicus (Rat): Nudt19, Acyl-coenzyme A diphosphatase NUDT19 (Q6AYD9; physiological direction left-to-right; by similarity)
- Xenopus laevis (African clawed frog): nudt19, Acyl-coenzyme A diphosphatase NUDT19 (Q5PQ50; physiological direction left-to-right; by similarity)

Literature: PMID:16185196
